# SLC46 family of folate transporters
Class: transporter

Members:
1. Proton-coupled folate transporter: SLC46A1 (solute carrier family 46 member 1)
2. Thymic stromal co-transporter: SLC46A2 (solute carrier family 46 member 2)
3. SLC46A3: SLC46A3 (solute carrier family 46 member 3)